microRNA: hsa-miR-516a-5p
Species: Homo sapiens
Database: miRTarBase
Content: experimentally tested microRNA to target interactions; genes are those of the organism named

Repressed targets with strong evidence (2):
- SMURF1 (SMAD specific E3 ubiquitin protein ligase 1): Luciferase reporter assay, Western blotting, Immunoprecipitaion (IP), Immunohistochemistry (IHC), qRT-PCR; PMID 33377649
- MMP9 (matrix metallopeptidase 9): Luciferase reporter assay, Western blotting, Immunoprecipitaion (IP), Immunohistochemistry (IHC), qRT-PCR; PMID 33377649

Weak evidence from HITS-CLIP, PMID 23824327 (11):
BNC2 CCDC30 FPR1 LRP10 MACF1 MIGA1 QNG1 RNF19B SLC38A7 SPPL3 VPS18

Weak evidence from PAR-CLIP, PMID 20371350 (1):
- ARF1 (ARF GTPase 1)

Weak evidence from PAR-CLIP, PMID 23446348 (2):
CALR, NPEPPS

Weak evidence from PAR-CLIP, PMID 23592263 (1):
- DAZAP2 (DAZ associated protein 2)

Weak evidence from PAR-CLIP, PMID 24398324 (1):
TPBG

Weak evidence from PAR-CLIP, PMID 26701625 (1):
ZNF787

Weak evidence from TRAP, PMID 24510096 (1):
MYC
